Organism: Nitratidesulfovibrio vulgaris (strain ATCC 29579 / DSM 644 / CCUG 34227 / NCIMB 8303 / VKM B-1760 / Hildenborough) (Desulfovibrio vulgaris)

Sub-pathway: L-glutamate 5-semialdehyde from L-glutamate
Step 1 of 2: Glutamate 5-kinase, gene proB (DVU_0930), UniProt Q72DJ9, EC 2.7.2.11
  L-glutamate + ATP = L-glutamyl 5-phosphate + ADP [RHEA:14877]
  Location: Cytoplasm
  Evidence for the pathway: by sequence model
Step 2 of 2: Gamma-glutamyl phosphate reductase, gene proA (DVU_1953), UniProt Q72AN9, EC 1.2.1.41
  L-glutamate 5-semialdehyde + phosphate + NADP(+) = L-glutamyl 5-phosphate + NADPH + H(+) [RHEA:19541]
  Location: Cytoplasm
  Evidence for the pathway: by sequence model

Pathway: L-proline biosynthesis (amino-acid biosynthesis) in Nitratidesulfovibrio vulgaris (strain ATCC 29579 / DSM 644 / CCUG 34227 / NCIMB 8303 / VKM B-1760 / Hildenborough) (Desulfovibrio vulgaris).
